ACTR1B: pathway-derived functional interactions
Reactome functional interaction network. Organism: Homo sapiens.

ACTR1B is functionally linked, without direction, to [same complex, shared input] MYH1, MYH10, MYH11, MYH13, MYH14, MYH2, MYH3, MYH4, MYH6, MYH7, MYH7B, MYH8, MYH9.
ACTR1B is functionally linked, without direction, to [shared input] ACTR10, ACTR1A, CAPZA1, CAPZA2, CAPZA3, CAPZB, CENPE, DCTN1, DCTN2, DCTN3, DCTN4, DCTN5, DCTN6, DYNC1H1, DYNC1I1, DYNC1I2, DYNC1LI1, DYNC1LI2, DYNLL1, DYNLL2, HLA-DPA1, HLA-DPB1, HLA-DQA1, HLA-DQA2, HLA-DQB1, HLA-DQB2, HLA-DRA, HLA-DRB1, HLA-DRB3, HLA-DRB4, HLA-DRB5, KIF11, KIF15, KIF18A, KIF22, KIF23, KIF26A, KIF2A, KIF2B, KIF2C, KIF3A, KIF3B, KIF3C, KIF4A, KIF4B, KIF5A, KIFAP3, KLC1, KLC2, OSBPL1A, RAB7A, RACGAP1, RILP, SPTBN2.